MNXR184977: 4alpha-methyl-cholesta-8-enol 4-hydroxylase

Reaction: 4alpha-hydroxymethyl-5alpha-cholest-8-en-3beta-ol (MNXM726097) + 2 FERRICYTOCHROME-B5 (MNXM726595) + H2O (WATER) = 2 FERROCYTOCHROME-B5 (MNXM726613) + O2 (MNXM735438) + 4alpha-methyl-5alpha-cholest-8-en-3beta-ol (MNXM736087)
Not balanced or not checked.
Compounds:
- 4alpha-hydroxymethyl-5alpha-cholest-8-en-3beta-ol (MNXM726097; chebi:87053), C28H48O2, charge 0, SMILES CC(C)CCC[C@@H](C)[C@H]1CC[C@H]2C3=C(CC[C@]12C)[C@@]1(C)CC[C@H](O)[C@@H](CO)[C@@H]1CC3
- FERRICYTOCHROME-B5 (MNXM726595; seedM:cpd27029), C34H30FeN4O4*, charge -1, SMILES [*][Fe-]123N4C5=CC6=C(C=C)C(C)=C(C=C7C(C)=C(CCC(=O)[O-])C(=[N+]71)[CH+]C1=C(CCC(=O)[O-])C(C)=C(C=C4C(C=C)=C5C)N12)N63
- H2O (WATER; mnx:WATER), H2O, charge 0, SMILES [H]O[H]
- FERROCYTOCHROME-B5 (MNXM726613; seedM:cpd27031), C34H30FeN4O4*, charge -2, SMILES [*][Fe-2]123N4C5=CC6=C(C=C)C(C)=C(C=C7C(C)=C(CCC(=O)[O-])C(=[N+]71)[CH+]C1=C(CCC(=O)[O-])C(C)=C(C=C4C(C=C)=C5C)N12)N63
- O2 (MNXM735438; chebi:15379), O2, charge 0, SMILES O=O
- 4alpha-methyl-5alpha-cholest-8-en-3beta-ol (MNXM736087; chebi:87051), C28H48O, charge 0, SMILES CC(C)CCC[C@@H](C)[C@H]1CC[C@H]2C3=C(CC[C@]12C)[C@@]1(C)CC[C@H](O)[C@@H](C)[C@@H]1CC3

The same reaction in each source database:
- ModelSEED rxn43116 (4alpha-methyl-cholesta-8-enol 4-hydroxylase): O2 + 2 H+ + 4alpha-methyl-cholesta-8-enol + 2 FERROCYTOCHROME-B5 = H2O + 4alpha-hydroxymethyl-5alpha-cholesta-8-en-3beta-ol + 2 FERRICYTOCHROME-B5
